# tRNA cytosine
KEGG compound C17325

[Properties]
* Formula: C9H14N3O8P(C5H8O6PR)n(C5H8O6PR)n

[Reactions]
* S-Adenosyl-L-methionine + tRNA cytosine <=> S-Adenosyl-L-homocysteine + tRNA containing 5-methylcytosine (R00595, EC 2.1.1.202, 2.1.1.203)
* tRNA cytosine + H2O <=> tRNA uridine + Ammonia (R10232, EC 3.5.4.35)

[Cross-references]
* PubChem: 96023689
* ChEBI: 81009
